Left side:
- Li(+) [lithium(1+)] (inside): CHEBI:49713; formula Li, charge 1; SMILES [Li+]
- 2 x H(+) [hydron] (outside): CHEBI:15378; formula H, charge 1; SMILES [H+]
Right side:
- Li(+) [lithium(1+)] (outside): CHEBI:49713; formula Li, charge 1; SMILES [Li+]
- 2 x H(+) [hydron] (inside): CHEBI:15378; formula H, charge 1; SMILES [H+]
Reaction SMILES (left to right): [Li+].[H+].[H+]>>[Li+].[H+].[H+]
Status: approved, transport across a membrane, chemically balanced.

Enzymes curated in Swiss-Prot (3 proteins, 3 organisms):
- Escherichia coli (strain K12): nhaA, Na(+)/H(+) antiporter NhaA (P13738; physiological direction left-to-right; experimental; PMID:27021484, PMID:8019504)
- Vibrio cholerae serotype O1 (strain ATCC 39315 / El Tor Inaba N16961): nhaA, Na(+)/H(+) antiporter NhaA (O85187; physiological direction left-to-right; curator inference; PMID:12562793)
- Vibrio parahaemolyticus serotype O3:K6 (strain RIMD 2210633): nhaA, Na(+)/H(+) antiporter NhaA (Q56725; physiological direction left-to-right; curator inference; PMID:7896730)

Literature: PMID:27021484, PMID:8019504

These participants make up RHEA:70431: Li(+)(in) + 2 H(+)(out) = Li(+)(out) + 2 H(+)(in)
Cross-references: EcoCyc TRANS-RXN-292; MetaCyc TRANS-RXN-292
